Organism: Mus musculus

Receptors in cell-cell communication lists:
Ncam1 (Neural cell adhesion molecule 1): listed by Baccin 2020; most lists have ligand and receptor the other way round; membrane ligand; curators' verdict: correct; PMID 20038681
Nrp1 (Neuropilin-1): listed by ConnectomeDB2025; inferred from the human pair; PMID 15695515

Ligand: Fgfr1
Protein name: Fibroblast growth factor receptor 1